VEGF-receptor signal transduction
Organism: Rattus norvegicus. WikiPathways WP1965.
Classified as: vascular endothelial growth factor signaling pathway

VEGF Signal transduction in haematopoeitic stem cells, macrophages, monocyten, vascular endothelium and lymphatic endothelium.

Interactions (the order is not curated; it follows the arrows of the diagram):
1. VEGF-A (Vegfa) leads to VEGFR-2
2. VEGFR-2 leads to PI3K (Pik3r3)
3. VEGFR-2 leads to FAK (Fastkd2) + Src
4. VEGF-A (Vegfa) leads to VEGFR-1
5. VEGFR-1 inhibits VEGFR-2 (dashed line)
6. VEGF-C (Vegfc) leads to VEGFR-2
7. VEGF-C (Vegfc) leads to VEGFR-3
8. VEGF-B (Vegfb) leads to VEGFR-1
9. VEGF-D (Vegfd) leads to VEGFR-2
10. VEGF-D (Vegfd) leads to VEGFR-3
11. PlGF (Pgf) leads to VEGFR-1
12. PIP2 leads to PIP3
13. PIP3 leads to Akt/PKB (Akt1)
14. PIP3 leads to RAC (Rac1)
15. Akt/PKB (Akt1) inhibits BAD
16. Akt/PKB (Akt1) leads to eNOS (Nos3)
17. Akt/PKB (Akt1) inhibits Caspase 9 (Casp9)
18. eNOS (Nos3) leads to NO
19. NO leads to Permeability
20. NO leads to Migration
21. RAC (Rac1) leads to Actin Reorganisation
22. RAC (Rac1) leads to Permeability
23. Actin Reorganisation leads to Migration
24. PIP2 leads to DAG (Dag1)
25. DAG (Dag1) leads to PKC (Prkca)
26. PKC (Prkca) leads to SPK (Sphkap)
27. PKC (Prkca) leads to Raf (Raf1)
28. SPK (Sphkap) leads to Ras
29. Ras leads to Raf (Raf1)
30. Raf (Raf1) leads to MEK
31. MEK leads to ERK
32. ERK leads to cPLA2
33. ERK leads to Gene Transcription
34. cPLA2 leads to PGi2 Production
35. Y-1337 -- SHC (Shc1)
36. SHC (Shc1) leads to (Plcg1, PKC (Prkci))
37. (Plcg1, PKC (Prkci)) leads to p42 MAPK (Mapk1)
38. (Plcg1, PKC (Prkci)) leads to p44 MAPK (Mapk1)
39. IP3 leads to endoplasmic reticulum
40. endoplasmic reticulum leads to Ca2+
41. p38MAPK (Mapk11) leads to MAPKAPK2/3
42. MAPKAPK2/3 leads to HSP27 (Hspbp1)
43. HSP27 (Hspbp1) leads to Actin Reorganisation
44. PXN leads to Focal adhesion Turn Over
45. Focal adhesion Turn Over leads to Migration
46. (p42 MAPK (Mapk1), p44 MAPK (Mapk1)) leads to ERK
47. Y-996 -- Y-996
48. Y-1059 -- Y-1059
49. Y-1175 -- Y-1175
50. Y-1214 -- Y-1214

Also drawn, without a connecting line: (VEGF-A (Vegfa), VEGF-B (Vegfb), PlGF (Pgf)); sVEGFR-1; VEGF-A (Vegfa); VEGF-B (Vegfb); VEGF-C (Vegfc); VEGF-D (Vegfd); PlGF (Pgf); GRB2; VRAP (Sh2d2a); Plcg1; Sck (Shc1)

Genes and proteins (28): Pik3r3, Sphkap, Prkca, Dag1, Grb2, Vegfa, Plcg1, Sh2d2a, Akt1, Vegfc, Vegfb, Pgf, Vegfd, Shc1, Raf1, Ras, Fastkd2, Pxn, Mapk11, Src, Mapkapk2, Hspbp1, Prkci, Mapk1, Bad, Casp9, Nos3, Rac1

Metabolites: PIP3 (HMDB0010147), IP3 (HMDB0001498), PIP2 (HMDB0010032)

Diagram labels: Playing catch and release; Y-951; Y-1054; Ca2+; Nucleus; Proliferation; Macrofages / Monocytes; Vascular Endothelium / Lymphatic Endothelium; Lymphatic Endothlium; Hematopoetic Stem Cells
References:
- Cross MJ et al. (2003) VEGF-receptor signal transduction. Trends Biochem Sci. PMID 13678960